C1d-C5a:C5a-*:C1a+C6a+O1a-C1a+C6a+O5a
KEGG reaction class RC00106 (atom-type changes at the reaction centre, the different atoms and the matched atoms)

Substrate-product pairs
- Pyruvate / (S)-2-Acetolactate
- Pyruvate / 2-Acetolactate

Reactions
- (S)-2-Acetolactate + Thiamin diphosphate <=> 2-(alpha-Hydroxyethyl)thiamine diphosphate + Pyruvate (R04672)
- 2-Acetolactate + Thiamin diphosphate <=> 2-(alpha-Hydroxyethyl)thiamine diphosphate + Pyruvate (R03050)
- (S)-2-Acetolactate + CO2 <=> 2 Pyruvate (R00226)
- 2-Acetolactate + CO2 <=> 2 Pyruvate (R00006)

Pathways
- Valine, leucine and isoleucine biosynthesis (rn00290)
- Butanoate metabolism (rn00650)
- C5-Branched dibasic acid metabolism (rn00660)
- Pantothenate and CoA biosynthesis (rn00770)
- Metabolic pathways (rn01100)
- Biosynthesis of secondary metabolites (rn01110)
- 2-Oxocarboxylic acid metabolism (rn01210)
- Biosynthesis of amino acids (rn01230)

Orthologs
- acetolactate synthase I/II/III large subunit [EC:2.2.1.6] (K01652)
- acetolactate synthase I/III small subunit [EC:2.2.1.6] (K01653)
- acetolactate synthase II small subunit [EC:2.2.1.6] (K11258)
